Type: chemical
Organism: Homo sapiens

Targets:
[this chemical] up-regulates the activity of GNRHR by chemical activation. PMID 22416801

Regulator: leuprolide acetate
Identifier: CHEBI:63597